Working model for Impad1 modulation of Golgi morphology and vesicular trafficking to drive invasion and metastasis
Impad1 and Syt11 work in an epistatic pathway that regulates EMT-mediated vesicular trafficking to drive lung cancer invasion and metastasis. Rakhee Bajaj, et al. Cell Rep. ;40(13):111429-111429. PMC9665355, F7

Loss of the epithelial miRNAs miR-200 and miR~96 de-represses Impad1 during EMT. In mesenchymal cells, Impad1 promotes Golgi stacking and condensation as wel as vesicular trafficking in an epistatic pathway with Syt11 to enhance exocytosis of extracellular components such as MMPs, collagen, and GAGs. This increased secretion alters the ECM and TME to drive lung cancer invasion and metastasis.

Possible Homo sapiens genes, matched automatically to the figure's text: COL6A1, COL6A2, COL6A3, COL6A5, COL6A6, COL7A1, COL8A1, COL8A2, COL9A1, COL9A2, COL9A3, COL10A1, COL11A1, COL11A2, COL12A1, COL13A1, COL14A1, COL15A1, COL16A1, COL17A1, COL18A1, COL19A1, COL20A1, COL21A1, COL22A1, COL23A1, COL24A1, COL25A1, COL26A1, COL27A1, COL28A1, COL1A1, COL1A2, COL4A1, COL4A2, COL4A3, COL4A4, COL4A5, COL4A6, COL5A1, COL5A2, COL5A3, BPNT2, MIR96, ITK, SLC22A3, SYT11, SYT12, ZEB1
